Class: G protein-coupled receptor

Ligands:
Endogenous: PGE1 (agonist, full agonist; pKi 7.0; rat; PMID 9537820)
Endogenous: PGE1 (agonist, full agonist; pKi 7.4; mouse; PMID 9313928)
Endogenous: PGE1 (agonist, full agonist; pKi 6.8; human; PMID 11999132)
Endogenous: PGE2 (agonist, full agonist; pKi 7.7; mouse; PMID 9313928, 10746663)
Endogenous: PGE2 (agonist, full agonist; pKi 7.7; rat; PMID 9537820)
Endogenous: PGE2 (agonist, full agonist; pKi 7.3-8.0; human; PMID 10634944)
Endogenous: PGI2 (agonist, full agonist; pKi 4.8; human; PMID 11999132)
Endogenous: PGD2 (agonist, full agonist; pKi 5.2; rat; PMID 9537820)
Endogenous: PGD2 (agonist, full agonist; pKi 4.7; human; PMID 11999132)
Endogenous: PGF2α (agonist, full agonist; pKi 6.2-6.3; human; PMID 10634944, 11999132)
Endogenous: PGF2α (agonist, full agonist; pKi 6.4; rat; PMID 9537820)
Endogenous: PGF2α (agonist, full agonist; pKi 5.9; mouse; PMID 9313928)
Approved drug: iloprost (agonist, full agonist; pKi 7.7; mouse; PMID 9313928)
Approved drug: iloprost (agonist, full agonist; pKi 5.6-8.0; human; PMID 10634944, 11999132)
Approved drug: iloprost (agonist, partial agonist; pKi 7.9; rat; PMID 9537820)
Approved drug: treprostinil (agonist, full agonist; pKi 6.7; human; PMID 22480736)
17-phenyl-ω-trinor-PGE2 (agonist, full agonist; pKi 8.1; human; PMID 11999132)
17-phenyl-ω-trinor-PGE2 (agonist, full agonist; pKi 7.6; rat; PMID 9537820)
17-phenyl-ω-trinor-PGE2 (agonist, full agonist; pKi 7.9; mouse; PMID 9313928)
MB-28767 (agonist, full agonist; pKi 6.9; mouse; PMID 9313928)
MB-28767 (agonist, full agonist; pKi 6.3; rat; PMID 9537820)
MB-28767 (agonist, full agonist; pKi 6.4; human; PMID 10634944)
ONO-DI-004 (agonist, full agonist, selective; pKi 6.8; mouse; PMID 10746663)
U46619 (agonist, full agonist; pKi 5.2; rat; PMID 9537820)
U46619 (agonist, full agonist; pKi 4.5; human; PMID 10634944)
ZK110841 (agonist, partial agonist; pKi 6.8; human; PMID 11999132)
ZK118182 (agonist, partial agonist; pKi 7.1; human; PMID 11999132)
[3H]PGE2 (agonist, full agonist; pKd 7.3-7.6; rat; PMID 8940129, 9537820)
[3H]PGE2 (agonist, full agonist; pKd 7.6-7.9; human; PMID 16604093, 10634944, 11999132)
carbacyclin (agonist, full agonist; pKi 7.6; human; PMID 10634944)
cicaprost (agonist, full agonist; pKi 5.9; human; PMID 10634944)
cloprostenol (agonist, full agonist; pKi 5.9-6.1; human; PMID 10634944, 11999132)
enprostil (agonist, full agonist; pKi 6.7; rat; PMID 9537820)
enprostil (agonist, full agonist; pKi 7.1-7.8; human; PMID 10634944, 11999132)
sulprostone (agonist, full agonist; pKi 7.7; mouse; PMID 9313928)
sulprostone (agonist, full agonist; pKi 7.0; rat; PMID 9537820)
sulprostone (agonist, full agonist; pKi 6.9-7.0; human; PMID 10634944, 11999132)
AH6809 (antagonist; pKi 5.9; rat; PMID 9537820)
AH6809 (antagonist; pKi 5.9-6.0; human; PMID 10634944, 11999132)
GW848687X (antagonist, selective; pIC50 8.6; human; PMID 17084082)
MF266-1 (antagonist, selective; pKi 8.4; human; PMID 18287210)
ONO-8130 (antagonist; pIC50 8.0; mouse)
ONO-8711 (antagonist, selective; pKi 9.2; human; PMID 10537280)
ONO-8711 (antagonist; pKi 8.8; mouse; PMID 10537280)
ONO-8713 (antagonist; pKi 8.0; human; PMID 10509919)
ONO-8713 (antagonist; pKi 9.5; mouse; PMID 10840160)
SC-19220 (antagonist; pKi 4.6; rat; PMID 9537820)
SC-19220 (antagonist; pKi 4.5; human; PMID 11999132)
SC-51089 (antagonist; pKi 5.9; human; PMID 10634944)
SC-51322 (antagonist, selective; pKi 7.9; human; PMID 10634944)

Rank order of potency: PGE2 > PGE1 > PGF2α, PGI2 > PGD2, thromboxane A2 (Human)
Rank order of potency: PGE2 > PGE1 > PGF2α, PGI2 > PGD2, thromboxane A2 (Mouse)
Rank order of potency: PGE2 > PGE1 > PGF2α, PGI2 > PGD2, thromboxane A2 (None)
Rank order of potency: PGE2 > PGE1 > PGF2α, PGI2 > PGD2, thromboxane A2 (Rat)

Target: EP1 receptor
Family: Prostanoid receptors
Genes: human PTGER1; mouse Ptger1; rat Ptger1